A logical model

Compartments: extracellular; cytosol

Species
- mkp: symbol S_3; in extracellular; fixed. Dual specificity phosphatase
- pp2b: symbol S_7; in extracellular; fixed. Protein Phosphatase 2B Also known as: Calcineurin
- nrg1a: symbol S_13; in extracellular; fixed. Neuregulin 1 alpha An isoform derived from Pro-neuregulin 1. Pro-neuregulin-1
- nrg1b: symbol S_14; in extracellular; fixed. Neuregulin 1 beta An isoform derived from Pro-neuregulin 1. Pro-neuregulin-1
- hbegf: symbol S_17; in extracellular; fixed. Heparin-binding EGF-like growth factor UniProt ID: Q99075 Gene Name: HBEGF NCBI Gene ID: 1839
- nrg2a: symbol S_18; in extracellular; fixed. Neuregulin 2 alpha Derived from pro-neuregulin 2 UniProt ID: O14511 Gene Name: NRG2
- pten: symbol S_21; in extracellular; fixed. Phosphatase and tensin homolog
- pdk1: symbol S_22; in extracellular; fixed. 3-phosphoinositide-dependent protein kinase 1 Uniprot ID: Q15118 Gene Name: PDPK1
- tgfa: symbol S_34; in extracellular; fixed. Transforming Growth Factor alpha UniProt ID: P01135 Gene Name: TGFA Gene ID: 7039
- ship2: symbol S_36; in extracellular; fixed. Inositol polyphosphate phosphatase-like 1 UniProt ID: O15357 Gene Name: INPPL1 Gene ID: 3636
- egf: symbol S_43; in extracellular; fixed. Epidermal growth factor UniProt ID: P01133 Gene Name: EGF Gene ID: 1950
- csrc: symbol S_48; in extracellular; fixed. SRC v-src avian sarcoma (Schmidt-Ruppin A-2) viral oncogene homolog Protein Product Name: Proto-oncogene tyrosine-protein kinase Src Uni
- nrg4: symbol S_50; in extracellular; fixed. Neuregulin-4 Derived from Pro-neruregulin-4. UniProt ID: Q8WWG1 Gene Name: NRG4
- erbb3: symbol S_52; in extracellular; fixed. v-erb-b2 erythroblastic leukemia viral oncogene homolog 3 (avian) Receptor tyrosine-protein kinase erbB-3
- ar: symbol S_59; in extracellular; fixed. Amphiregulin UniProt ID: P15514 Gene Name: AREG Gene ID: 374
- btc: symbol S_61; in extracellular; fixed. Probetacellulin UniProt ID: P35070 Gene Name: BTC
- erbb2: symbol S_62; in extracellular; fixed. v-erb-b2 erythroblastic leukemia viral oncogene homolog 2, neuro/glioblastoma derived oncogene homolog (avian)
- bir: symbol S_64; in extracellular; fixed. A chimeric protein produced when the first five N-terminal residues of EGF are replaced by first five N-terminal residues of Neu differentiation factor; binds and activates EGF and NDF receptors [1,2]. Pro-ne
- pi3kr: symbol S_70; in extracellular; fixed. Reservoir of phosphatidylinositol-3-kinase [1]. phosphoinositide-3-kinase catalytic, alpha polypeptide (PIK3CA) UniProt Accession ID: P42336 catalytic, beta polypeptide (PIK3CB) UniPr
- sos1r: symbol S_75; in extracellular; fixed. Reservoir of son of sevenless homolog [1]. UniProt ID: Q07889 Gene Name: SOS1 Gene ID: 6654
- pp2a: symbol S_80; in extracellular; fixed. PP2A consists of a common heterodimeric core enzyme, composed of a 36 kDa catalytic subunit (subunit C) and a 65 kDa constant regulatory subunit (PR65 or subunit A), that associates with a variety of regulatory subunits [10]. Proteins that associate with the core dimer include three families of regulatory subunits B (the R2/B/PR55/B55, R3/B''/PR72/PR130/PR59 and R5/B'/B56 families), the 48 kDa variable regulatory
- nrg2b: symbol S_83; in extracellular; fixed. Neuregulin 2 alpha Derived from pro-neuregulin 2 UniProt ID: O14511 Gene Name: NRG2
- epr: symbol S_85; in extracellular; fixed. Epiregulin UniProt ID: O14944 Gene Name: EREG Gene ID: O14944
- mtorr: symbol S_93; in extracellular; fixed. mammalian target of rapamycin rreservoir of mtor
- esp8r: symbol S_95; in extracellular; fixed. Epidermal growth factor receptor kinase substrate 8 UniProt ID: Q12929 Gene Na
- erbb4: symbol S_96; in extracellular; fixed. v-erb-a erythroblastic leukemia viral oncogene homolog 4 (avian) Receptor tyrosine-protein kinase erbB-4
- nrg3: symbol S_102; in extracellular; fixed. Neuregulin-3 UniProt ID: P56975 Gene Name: NRG3 Gene ID: 10718
- erbb1: symbol S_104; in extracellular; fixed. Epidermal growth factor receptor UniProt ID: P00533 Gene Name: EGFR
- erbb12: symbol S_1; in cytosol; initial 0; levels 0-1. Heterodimer composed of ErbB1-and ErbB2-receptor [1]: Epidermal growth factor receptor
- mekk4: symbol S_2; in cytosol; initial 0; levels 0-1. Mitogen-activated protein kinase kinase kinase 4 Uniprot ID: Q9Y6R4 Gene Name: MAP3K4
- sos1esp8e3b1: symbol S_4; in cytosol; initial 0; levels 0-1. Represents a complex of SOS1, Eps8 and E3b1 [1]. Son of sevenless homolog 1 UniProt ID: Q07889 Gene Name: SOS1 Gene ID: 6654
- mtor_ric: symbol S_5; in cytosol; initial 0; levels 0-1. Complex of mTOR and RICTOR [1]. Mechanistic target of rapamycin (serine/threonine kinase) UniProt ID: P42345
- shc: symbol S_6; in cytosol; initial 0; levels 0-1. Src homology 2 domain containing transforming protein 1 UniProt ID:P29353 Gene Name: SHC1 Gene ID: 6464
- mkk3: symbol S_8; in cytosol; initial 0; levels 0-1. Mitogen-activated protein kinase kinase 3 [Homo sapiens(human)]
- mek12: symbol S_9; in cytosol; initial 0; levels 0-1. Both MEK1 and MEK2 catalyze the same reactions; this node represents both [1]. mitogen-activated protein kinase kinase 1 UniProt ID: Q02750
- tsc1_tsc2: symbol S_10; in cytosol; initial 0; levels 0-1. Represents Tuberous sclerosis complex 1 and 2 [1]: Hamatin UniProt ID: Q92574 Gene Name: TSC1
- cfos: symbol S_11; in cytosol; initial 0; levels 0-1. UniProt ID: P01100

This is EGFR & ErbB Signaling (SBML model, repository sybila/biodivine-boolean-models).

Publication: PMID 19662154

The epidermal growth factor receptor (EGFR) signaling pathway is probably the best-studied receptor system in mammalian cells, and it also has become a popular example for employing mathematical modeling to cellular signaling networks. Dynamic models have the highest explanatory and predictive potential; however, the lack of kinetic information restricts current models of EGFR signaling to smaller sub-networks. This work aims to provide a large-scale qualitative model that comprises the main and also the side routes of EGFR/ErbB signaling and that still enables one to derive important functional properties and predictions. Using a recently introduced logical modeling framework, we first examined general topological properties and the qualitative stimulus-response behavior of the network. With species equivalence classes, we introduce a new technique for logical networks that reveals sets of nodes strongly coupled in their behavior. We also analyzed a model variant which explicitly accounts for uncertainties regarding the logical combination of signals in the model. The predictive power of this model is still high, indicating highly redundant sub-structures in the network. Finally, one key advance of this work is the introduction of new techniques for assessing high-throughput data with logical models (and their underlying interaction graph). By employing these techniques for phospho-proteomic data from primary hepatocytes and the HepG2 cell line, we demonstrate that our approach enables one to uncover inconsistencies between experimental results and our current qualitative knowledge and to generate new hypotheses and conclusions. Our results strongly suggest that the Rac/Cdc42 induced p38 and JNK cascades are independent of PI3K in both primary hepatocytes and HepG2. Furthermore, we detected that the activation of JNK in response to neuregulin follows a PI3K-dependent signaling pathway. (part 1 of 4)